MNXR161237: Phospholipid: diacylglycerol acyltransferase (16:1(9Z)/20:5(5Z,8Z,11Z,14Z,17Z)/20:4(5Z,8Z,11Z,14Z))

Reaction: 1,2-Diacyl-sn-glycerol(16:1(9Z)/20:5(5Z,8Z,11Z,14Z,17Z)) + Phosphatidylethanolamine(16:1(9Z)/20:4(5Z,8Z,11Z,14Z)) = Triacylglycerol (16:1(9Z)/20:5(5Z,8Z,11Z,14Z,17Z)/20:4(5Z,8Z,11Z,14Z)) + a 1-acyl-sn-glycero-3-phosphoethanolamine (n-C16:1)
Not balanced or not checked.

The same reaction in each source database:
- BiGG PLDAGAT_HDE_EPA_ARA_PE_11_c (Phospholipid: diacylglycerol acyltransferase (16:1(9Z)/20:5(5Z,8Z,11Z,14Z,17Z)/20:4(5Z,8Z,11Z,14Z))): 1-Acyl-sn-glycero-3-phosphoethanolamine (n-C16:1) + Triacylglycerol (16:1(9Z)/20:5(5Z,8Z,11Z,14Z,17Z)/20:4(5Z,8Z,11Z,14Z)) = 1,2-Diacyl-sn-glycerol(16:1(9Z)/20:5(5Z,8Z,11Z,14Z,17Z)) + Phosphatidylethanolamine(16:1(9Z)/20:4(5Z,8Z,11Z,14Z))
